L-methionine biosynthesis via salvage pathway in Pseudomonas syringae pv. tomato (strain ATCC BAA-871 / DC3000)

Class: Amino-acid biosynthesis

Sub-pathway: L-methionine from S-methyl-5-thio-alpha-D-ribose 1-phosphate
Step 1 of 6: Methylthioribose-1-phosphate isomerase, gene mtnA (PSPTO_1744), UniProt Q885T7, EC 5.3.1.23
  5-(methylsulfanyl)-alpha-D-ribose 1-phosphate = 5-(methylsulfanyl)-D-ribulose 1-phosphate [RHEA:19989]
  Function: Catalyzes the interconversion of methylthioribose-1-phosphate (MTR-1-P) into methylthioribulose-1-phosphate (MTRu-1-P).
  Evidence for the pathway: by sequence model
Step 2 of 6: Methylthioribulose-1-phosphate dehydratase, gene mtnB (PSPTO_2045), UniProt Q884P3, EC 4.2.1.109
  5-(methylsulfanyl)-D-ribulose 1-phosphate = 5-methylsulfanyl-2,3-dioxopentyl phosphate + H2O [RHEA:15549]
  Cofactors: Zn(2+)
  Function: Catalyzes the dehydration of methylthioribulose-1-phosphate (MTRu-1-P) into 2,3-diketo-5-methylthiopentyl-1-phosphate (DK-MTP-1-P).
  Evidence for the pathway: by sequence model
Step 3 of 6: Enolase-phosphatase E1, gene mtnC (PSPTO_2047), UniProt Q884P1, EC 3.1.3.77
  5-methylsulfanyl-2,3-dioxopentyl phosphate + H2O = 1,2-dihydroxy-5-(methylsulfanyl)pent-1-en-3-one + phosphate [RHEA:21700]
  Cofactors: Mg(2+)
  Evidence for the pathway: by sequence model
Step 4 of 6: Enolase-phosphatase E1, gene mtnC (PSPTO_2047), UniProt Q884P1, EC 3.1.3.77
  5-methylsulfanyl-2,3-dioxopentyl phosphate + H2O = 1,2-dihydroxy-5-(methylsulfanyl)pent-1-en-3-one + phosphate [RHEA:21700]
  Cofactors: Mg(2+)
  Evidence for the pathway: by sequence model
Step 5 of 6: Acireductone dioxygenase, gene mtnD (PSPTO_2046), UniProt Q884P2, EC 1.13.11.54, 1.13.11.53
  1,2-dihydroxy-5-(methylsulfanyl)pent-1-en-3-one + O2 = 3-(methylsulfanyl)propanoate + CO + formate + 2 H(+) [RHEA:14161]
  1,2-dihydroxy-5-(methylsulfanyl)pent-1-en-3-one + O2 = 4-methylsulfanyl-2-oxobutanoate + formate + 2 H(+) [RHEA:24504]
  Cofactors: Fe(2+), Ni(2+)
  Evidence for the pathway: by sequence model
